Etilefrine
organism not stated, Comparative Toxicogenomics Database, MeSH D005039

Interactions in context:
- Etilefrine binds to and results in increased activity of ADRB1 protein (PMID 788908)
- Etilefrine binds to and results in increased activity of ADRB2 protein (PMID 788908)
